Candidate Homo sapiens genes, from OCR of the figure and alias matching: SMAD2, SMAD3, ID1
Candidate Mus musculus genes, from OCR of the figure and alias matching: Smad2, Smad3, Id1

Caption: The mechanism of the antifibrotic effect of UCB-Exo; exosomes derived from UCB could suppress the TGF-β/ID1 signaling pathway, thereby inhibiting liver fibrosis
Paper: Umbilical cord blood plasma-derived exosomes as a novel therapy to reverse liver fibrosis. Yu-Jen Huang, et al. Stem Cell Res Ther. 2021;12:568. PMC8588641, F7
Pathway figure: Umbilical cord blood plasma-derived exosomes as a novel therapy to reverse liver fibrosis
